Aeruginopeptin 917S-B (cpd11390) in ModelSEED biochemistry

formula C54H76N8O15, charge 0, mass 1076.0; SMILES CCC(C)C1NC(=O)C(Cc2ccc(O)cc2)N(C)C(=O)C(CC(C)C)N2C(=O)C(CCC2O)NC(=O)C(CC2C=CC(O)CC2)NC(=O)C(NC(=O)C(CCC(N)=O)NC(=O)C(O)Cc2ccc(O)cc2)C(C)OC1=O; InChIKey OZABBUPKYTXOSK-UHFFFAOYSA-N

KEGG C15749; MetaCyc CPD-10385

Formed in:
- H2O [inside] + ATP [inside] + Aeruginopeptin 917S-B [outside] => ADP [inside] + Phosphate [inside] + H+ [inside] + Aeruginopeptin 917S-B [inside] (rxn18608, EC 3.6.3.23)